Automatic matches of the figure's words to Caenorhabditis elegans gene names (unchecked): trx-1, nsy-1, sek-1, pmk-1, skn-1

Caption: TRX-1 regulates SKN-1 nuclear localization cell non-autonomously. TRX-1 expressed in the ASJ neurons negatively controls nuclear localization of intestinal SKN-1, independently of its redox activity, probably through an unknown signaling intermediate. Two possible models by which ASJ-localized TRX-1 could cell non-autonomously direct SKN-1 nuclear localization in the intestine are shown. (1) A novel modification of SKN-1 could occur that results in p38 MAPK pathway-dependent nuclear localization of SKN-1, but not activation. (2) An alteration in signaling through the p38 MAPK pathway activity could cause SKN-1 localization without concurrent transcriptional activation.
Paper: TRX-1 Regulates SKN-1 Nuclear Localization Cell Non-autonomously in Caenorhabditis elegans. Katie C. McCallum, et al. Genetics. 2016 May;203(1):387-402. PMC4858787, F7
Pathway figure: TRX-1 regulates SKN-1 nuclear localization cell non-autonomously
